WWP2: innate immunity interactions
Curated in InnateDB. Organism: Homo sapiens.

EZH2 interacts with WWP2 (physical association). anti bait coimmunoprecipitation, epithelial cell, prostate gland, PMID 24457600; affinity chromatography technology, PMID 24457600
SMAD3 interacts with WWP2 (physical association). tandem affinity purification, keratinocyte, keratinocyte cell line, PMID 18729074; affinity chromatography technology, PMID 21258410; affinity chromatography technology, PMID 18729074
WWP2 interacts with SMAD2 (physical association). tandem affinity purification, keratinocyte, keratinocyte cell line, PMID 18729074; affinity chromatography technology, PMID 21258410; affinity chromatography technology, PMID 18729074